Automatic matches of the figure's words to Homo sapiens gene names (unchecked): PDK1, BAD, MDM2, ULK1, ULK2, ATG101, ATG13
Automatic matches of the figure's words to Mus musculus gene names (unchecked): Pdk1, Bad, Mdm2, Ulk1, Ulk2, Atg101, Atg13

Caption: Copper functions as a positive allosteric regulator of the PI3K/AKT signaling cascade and of the autophagic proteins Unc-51-like kinase 1 and 2 (ULK1 and ULK2). Upon engagement of receptor tyrosine kinase (RTK) by growth factors (GFs), phosphoinositide 3-kinases (PI3K) phosphorylate phosphatidylinositol-4,5-bisphosphate (PIP2) to generate phosphatidylinositol-3,4,5-trisphosphate (PIP3), recruiting the Ser and Thr kinase AKT. The production of PIP3 by PI3Ks recruits the copper-dependent PDK1, which in turn phosphorylates AKT on its Thr308. The phosphorylation of AKT at the Ser129 residue proceeds through the copper-dependent casein kinase 2 (CK2). Overall, the activation of the PI3K/AKT pathway confers to cancer cells a more aggressive behavior. Furthermore, the binding of copper is required for the kinase activity of ULK1/2, leading to the formation of a functional protein complex, together with mATG13, FIP200 and ATG101 to regulate the initiation of autophagy.
Paper: Copper-Dependent Kinases and Their Role in Cancer Inception, Progression and Metastasis. Alessandra Vitaliti, et al. Biomolecules. 2022 Oct;12(10):1520. PMC9599708, F3
Pathway figure: Copper-Dependent Kinases and Their Role in Cancer Inception, Progression and Metastasis
